LACRT: innate immunity interactions
Curated in InnateDB. Organism: Homo sapiens.

- APP interacts with LACRT (physical association). protein array, PMID 21832049